RHEA:88507: 2-butyl-4-[(1H-indol-3-yl)methyl]-4,5-dihydro-1,3-oxazol-5-one + O2 = (E)-butyltryptazolone + H2O2

Left side:
- 2-butyl-4-[(1H-indol-3-yl)methyl]-4,5-dihydro-1,3-oxazol-5-one [2-butyl-4-[(1H-indol‐3-yl)methyl]-4,5‐dihydro-1,3‐oxazol-5-one]: CHEBI:747702; formula C16H18N2O2, charge 0
- O2 [dioxygen]: CHEBI:15379; formula O2, charge 0; SMILES O=O
Right side:
- (E)-butyltryptazolone: CHEBI:747687; formula C16H16N2O2, charge 0
- H2O2 [hydrogen peroxide]: CHEBI:16240; formula H2O2, charge 0; SMILES OO
Status: approved, chemically balanced.
Specific form of: 2-alkyl-4-[(1H-indol-3-yl)methyl]-4,5-dihydro-1,3-oxazol-5-one + O2 = an (E)-alkyltryptazolone + H2O2 (RHEA:88259)

Literature: PMID:41429352
